Possible Homo sapiens genes, matched automatically to the figure's text: RORC, IL32, IL3, FASLG, FAS, EOMES, IGSF6, LRRC32, PPARG, IL6, IRF8, IL24, IRF4, TP53, PERP, TP53INP1, UTS2

Caption: T cell gene expression analyses of T cells from sargramostim-treated or placebo-treated PD patients. a Significant increase or decrease in expression of genes by CD4+CD25− T cells from PD patients treated with sargramostim compared with placebo. Genes are divided into those associated with Th1 and Th17 (Pro-inflammatory), Th2 and Tregs (Anti-inflammatory), and general T cell proliferation and differentiation (Non-associated). Significant differences are indicated by a heat map. The map ranged from 40-fold increase (red) to 40-fold decrease (green). b Ingenuity pathway analyses performed on upregulated or downregulated genes to identify putative network associations involved in hematological development and T cell function. Genes and mediators that are upregulated are shaded red with the darker shades indicating more upregulation; shades of green denote downregulation; and nodes in white represent putative-associated function
Paper: Evaluation of the safety and immunomodulatory effects of sargramostim in a randomized, double-blind phase 1 clinical Parkinson’s disease trial. Howard E. Gendelman, et al. NPJ Parkinsons Dis. 2017;3:10. PMC5445595, F3
Pathway figure: T cell gene expression analyses of T cells from sargramostim-treated or placebo-treated PD patients
